# General transcription factor TFIIE complex
Organism: Homo sapiens
Complex Portal accession: CPX-2394
Also called: TF2E1-TF2E2 complex
Assembly: Heterodimer

General transcription factor complex which recruits TFIIH (CPX-2395) to complete the assembly of the preinitiation complex which forms on gene promoters during a transcription cycle and consists of Pol II (CPX-2387/CPX-7481), general transcription factors (TFIID, TFIIA, TFIIB, TFIIF, TFIIE, and TFIIH) and the mediator complex (CPX-3227). Both subunits of the complex act to anchor the TFIIH kinase module (CAK) within the preinitiation complex. The TFIIE complex appears to directly influence the transition from initiation to elongation during transcription.

Properties: The complex forms an L shape in which GTF2E2 is intertwined with GTF2E1.

Gene Ontology: transcription factor TFIIE complex (GO:0005673); double-stranded DNA binding (GO:0003690); RNA polymerase II general transcription initiation factor activity (GO:0016251); nucleus (GO:0005634); RNA polymerase II preinitiation complex assembly (GO:0051123)

Components:
1. GTF2E1 (General transcription factor IIE subunit 1, UniProt P29083), 1 copy
2. GTF2E2 (Transcription initiation factor IIE subunit beta, UniProt P29084), 1 copy

Disease: Trichothiodystrophy or TTD is a heterogeneous group disorders characterized by short, brittle hair with low-sulphur content (due to an abnormal synthesis of the sulphur containing keratins). [ Orphanet : 33364 ]
Reactome: R-HSA-109633
PDB structures: 5gpy
Evidence: physical interaction evidence used in manual assertion (ECO:0000353); intact:EBI-8182405
References: PMID 27639436